A compound

## Properties
Formula: C40H38N4O16
Exact mass: 830.2283
Mol weight: 830.74

## Reactions
Uroporphyrinogen III + Acceptor <=> this compound + 6 H+ + Reduced acceptor (R03195)
2 S-Adenosyl-L-methionine + this compound <=> 2 S-Adenosyl-L-homocysteine + Sirohydrochlorin (R03950, EC 2.1.1.107)

## Pathways
Porphyrin metabolism (map00860)

Name of this compound: Uroporphyrin III
KEGG compound C02469

## Cross-references
CAS: 18273-06-8
PubChem: 5484
ChEBI: 15436
J-GLOBAL: J19.164G
